Organism: Mus musculus
Source: MouseCyc (gene list; steps from MetaCyc)

Reactions in order:
1. L-glutamate + L-cysteine + ATP => γ-L-glutamyl-L-cysteine + ADP + phosphate + H+ (EC 6.3.2.2)
2. glycine + γ-L-glutamyl-L-cysteine + ATP => glutathione + ADP + phosphate + H+ (EC 6.3.2.3)

Genes (3): Gclm, Gclc, Gss

This is the pathway glutathione biosynthesis

Identifier: GLUTATHIONESYN-PWY
Pathway class: Enzyme Cofactor Biosynthesis; Reductant Biosynthesis
Part of: γ-glutamyl cycle
Expected taxonomic range: Bacteria; Eukaryota
References: PMID 9431683, 16594069, 8145281, 15302873, 15180996, 16668420, 15012285, 16665956, 6137189, 6151157, 12481075, 1112810, 8612643, 8914526, 9755286, 11402187, 10594104

Summary (from the reference record of this pathway):
General Background

Thiols are compounds that play a major role in the detoxification of stress-inducing factors. In mammals, the major thiol is the tripeptide glutathione (γ-Glu-Cys-Gly, known as GSH). Toxins are conjugated to GSH in the liver by a dedicated enzyme, resulting in a cysteine-toxin conjugate. The conjugate is acetylated in the kidney to form mercapturate, and is then excreted [PMID 8145281] (see glutathione-mediated detoxification I). In addition to oxidative stress management, low molecular weight thiols have been found to be involved in critical cellular processes including DNA synthesis and formaldehyde reduction [Patel98].

Pathogenic bacteria live in a particularly hostile environment, in which the host deliberately generates toxins, including reactive oxygen species, to destroy the invading organism. Thus thiols are particularly important for the survival of these organisms. While GSH is the major thiol in eukaryotic organisms, Gram negative bacteria and the majority of Gram positive bacteria, it is not universal. In some organisms other thiols have taken its role, including coenzyme M, trypanothione, ergothioneine, mycothiol and the ovothiols.

About This Pathway

The synthesis of GSH from its three amino acid precursors L-glutamate, L-cysteine and glycine takes place in the cytosol. GSH is synthesized in all mammalian cells, many plants, and most Gram negative bacteria. In mammals, the liver is a major site of biosynthesis. GSH is synthesized in a two-step reaction, catalyzed by γ-glutamate-cysteine ligase and by glutathione synthetase, requiring a total of two moles of ATP per mole of GSH. The first step is controlled by negative feedback from its end product, GSH. However, feedback inhibition can be partially prevented by an excess of glutamate that blocks the regulatory site on the enzyme [PMID 6151157, 6137189]. When GSH is consumed and feedback inhibition is lost, the availability of cysteine as a precursor can become the limiting factor [PMID 9755286].

In plants

Glutathione is an antioxidant that counteracts reactive oxygen species thus reducing oxidative stress [Noctor98]. It is recognized as a major player in detoxifying xenobiotics [PMID 16665956] by forming less reactive or storage conjugates catalyzed by GHS S-transferases [PMID 15012285]. Glutathione has also been reported to detoxify air pollutants such as ozone and sulfur dioxide [PMID 16668420].

GHS is discussed as important storage form of reduced sulfur regulating inter-organ sulfur allocation and its biosynthesis seems to be coupled with the sulfate assimilation pathway (see sulfate reduction II (assimilatory)) [PMID 12481075]. As a precursor for phytochelatin, the principal metal-binding agent in plants, glutathione is considered a vital component for the detoxification of heavy metals [Grill] [PMID 16594069] [PMID 11402187].

The biosynthesis of glutathione is universally catalyzed in all organisms by two enzymes, glutamate-cysteine ligase [May94] [PMID 15180996] regarded as the rate-limiting step of the pathway [PMID 1112810] and glutathione synthetase [PMID 8612643] [PMID 8914526] [PMID 15302873].

The regulation of the plant enzymes is unlike those reported from other eucaryotes. For the glutamate-cysteine ligase a conformational change has been observed as means to modify enzyme activities in response to redox conditions. That differs from mammalian enzymes that regulate activity through a regulatory subunit of the enzyme [PMID 15180996].
